A drug

Properties
- Formula: C37H67NO13. C12H22O12
- Exact mass: 1091.5724
- Mol weight: 1092.22

Efficacy
- Antibacterial, Protein biosynthesis inhibitor

Diseases
- Diphtheria
- Gonorrhea
- Legionnaires' disease
- Bacterial endocarditis

Targets
- 50S ribosomal subunit

Pathways of the targets
- Ribosome (ko03010)

Metabolism
- Enzyme: CYP3A

Interactions
- CYP inhibition: CYP3A
- Transporter inhibition: ABCB1

Class
- Antibacterial
- DG01551  Macrolide antibiotic
- DG01874  14-membered ring macrolide antibiotic
- Metabolizing enzyme substrate
- DG01633  CYP3A/CYP3A4 substrate
- Metabolizing enzyme inhibitor
- DG02852  CYP3A/CYP3A4 inhibitor
- Transporter inhibitor
- DG01622  ABCB1 inhibitor

This drug is Erythromycin lactobionate (JP19/USP).
KEGG drug D02009
Also called: Erythrocin (TN)

Classification
- Anatomical Therapeutic Chemical (ATC) classification > D DERMATOLOGICALS > D10 ANTI-ACNE PREPARATIONS > D10A ANTI-ACNE PREPARATIONS FOR TOPICAL USE > D10AF Antiinfectives for treatment of acne > D10AF02 Erythromycin
- Anatomical Therapeutic Chemical (ATC) classification > J ANTIINFECTIVES FOR SYSTEMIC USE > J01 ANTIBACTERIALS FOR SYSTEMIC USE > J01F MACROLIDES, LINCOSAMIDES AND STREPTOGRAMINS > J01FA Macrolides > J01FA01 Erythromycin
- Anatomical Therapeutic Chemical (ATC) classification > S SENSORY ORGANS > S01 OPHTHALMOLOGICALS > S01A ANTIINFECTIVES > S01AA Antibiotics > S01AA17 Erythromycin
- USP drug classification > Antibacterials > Macrolides > Erythromycin
- USP drug classification > Dermatological Agents > Topical Anti-infectives > Antibacterials, Dermatological > Erythromycin
- USP drug classification > Ophthalmic Agents > Ophthalmic Anti-Infectives > Antibacterials, Ophthalmic > Erythromycin
- Therapeutic category of drugs in Japan > 6  Agents against pathologic organisms and parasites > 61  Antibiotics > 614  Acting mainly on gram-positive bacteria and mycoplasma > 6141  Erythromycins
- Drug groups > Antibacterial > DG01551  Macrolide antibiotic > DG01874  14-membered ring macrolide antibiotic > DG00436  Erythromycin
- Drug groups > Metabolizing enzyme substrate > DG01633  CYP3A/CYP3A4 substrate > DG00436  Erythromycin
- Drug groups > Metabolizing enzyme inhibitor > DG02852  CYP3A/CYP3A4 inhibitor > DG00436  Erythromycin
- Drug groups > Transporter inhibitor > DG01622  ABCB1 inhibitor > DG00436  Erythromycin
- Antimicrobials > Antibacterials > Protein biosynthesis inhibitor > Macrolide
- Drugs listed in the Japanese Pharmacopoeia > Chemicals
- Drug metabolizing enzymes and transporters [br08309.html] > Drug metabolizing enzymes
- Drug metabolizing enzymes and transporters [br08309.html] > Drug transporters

Comment
- Therapeutic category: 6141
- ATC code: D10AF02 J01FA01 S01AA17
- Chemical structure group: DG00436
- Product (DG00436): D00140<JP/US> D01361<JP/US> D02009<JP/US> D02184<JP>
- Product (mixture): D04099<JP>

Cross-references
- CAS: 3847-29-8
- PubChem: 7849071
- ChEBI: 201377
- LigandBox: D02009
- J-GLOBAL: J383.181G
